Organism: Mus musculus
Source: PhosphoSitePlus regulatory sites

Modified sites with a known effect (13):
- S282 phosphorylation: DVGTVEDsMDSGHAT | function: protein degradation; ubiquitination | PMID 20100909
- S285 phosphorylation: TVEDSMDsGHATLST | function: protein degradation; ubiquitination | PMID 20100909
- T289 phosphorylation: SMDSGHAtLSTTITA | function: protein degradation; ubiquitination | PMID 20100909
- S291 phosphorylation: DSGHATLsTTITASS | function: protein degradation; ubiquitination | PMID 20100909
- T292 phosphorylation: SGHATLStTITASSG | function: protein degradation; ubiquitination | PMID 20100909
- T293 phosphorylation: GHATLSTtITASSGT | function: protein degradation; ubiquitination | PMID 20100909
- T295 phosphorylation: ATLSTTItASSGTSL | function: protein degradation; ubiquitination | PMID 20100909
- S297 phosphorylation: LSTTITAsSGTSLSG | function: protein degradation; ubiquitination | PMID 20100909
- S298 phosphorylation: STTITASsGTSLSGS | function: protein degradation; ubiquitination | PMID 20100909
- T300 phosphorylation: TITASSGtSLSGSLL | function: protein degradation; ubiquitination | PMID 20100909
- S301 phosphorylation: ITASSGTsLSGSLLD | function: protein degradation; ubiquitination | PMID 20100909
- S303 phosphorylation: ASSGTSLsGSLLDRR | function: protein degradation; ubiquitination | PMID 20100909
- S305 phosphorylation: SGTSLSGsLLDRRLL | function: protein degradation; ubiquitination; intracellular localization | note: localizes in protrusions | PMID 20100909; 25174401

Protein: Plk4 (polo like kinase 4)
Protein type: EC 2.7.11.21; KINASE; Kinase, protein; Nucleolus; Protein kinase, Other; Protein kinase, Ser/Thr (non-receptor)
UniProt: Q64702
